ADNP-AS1 (Homo sapiens): relations recorded in Comparative Toxicogenomics Database

ADNP-AS1 is affected by BKM120 [PMID 36139627]; sodium arsenite [PMID 34032870]; sotorasib [PMID 36139627]; trametinib [PMID 36139627].